Target: RXFP2
Organism: Homo sapiens
Identifier: Q8WXD0
Protein name: Relaxin receptor 2

Regulation collected from pathway and interaction resources:
INSL3 (Insulin-like 3) activates RXFP2 [CellChatDB, CellPhoneDB, CellTalkDB, Fantom5, Guide2Pharma, HPMR, HPRD, KEGG, Ramilowski2015, STRING, Wang, connectomeDB2020, iTALK, scConnect; PMID 12114498, 15649866, 20560146, 22973049, 25761609, 18434306]
RLN2 (Prorelaxin H2) activates RXFP2 [CellPhoneDB, CellTalkDB, Fantom5, Guide2Pharma, HPMR, HPRD, Ramilowski2015, SIGNOR, Wang, connectomeDB2020, iTALK, scConnect; PMID 11809971, 12506116, 15649866, 22973049, 18434306]
RLN1 (Prorelaxin H1) activates RXFP2 [CellChatDB, CellPhoneDB, CellTalkDB, Fantom5, Guide2Pharma, HPMR, KEGG, Ramilowski2015, Wang, connectomeDB2020, iTALK, scConnect; PMID 11809971, 16411781, 16]
RLN3 (Relaxin-3) activates RXFP2 [CellChatDB, CellPhoneDB, CellTalkDB, Fantom5, Guide2Pharma, Ramilowski2015, connectomeDB2020, iTALK, scConnect; PMID 16411781]
Signalling regulators without a cited paper, each activates RXFP2: INSL5 [CellChatDB, KEGG]; RLF [KEGG]
AR (Androgen receptor) induces transcription of RXFP2 [GEREDB, HTRIdb; PMID 20154177, 20610535]
FOXP3 (Forkhead box protein P3) regulates transcription of RXFP2 [HTRIdb; PMID 20554955]
SOX9 (Transcription factor SOX-9) induces transcription of RXFP2 [ExTRI, NTNU.Curated, TRRUST, DoRothEA confidence D; PMID 19416188]

Intercellular roles and location: cell surface, extracellular, plasma membrane, plasma membrane transmembrane, receptor, transmembrane